Mitotic checkpoint serine/threonine-protein kinase BUB1 (gene BUB1, UniProt O43683, HMDBP01182, locus 2q14); also called BUB1A, hBUB1

Organism: Homo sapiens
Type: enzyme
EC: 2.7.11.1
Location: Nucleus; Chromosome; centromere; kinetochore
General function: Involved in protein kinase activity
Specific function: Serine/threonine-protein kinase that performs 2 crucial functions during mitosis:it is essential for spindle-assembly checkpoint signaling and for correct chromosome alignment. Has a key role in the assembly of checkpoint proteins at the kinetochore, being required for the subsequent localization of CENPF, BUB1B, CENPE and MAD2L1. Required for the kinetochore localization of PLK1. Plays an important role in defining SGOL1 localization and thereby affects sister chromatid cohesion. Acts as a substrate for anaphase-promoting complex or cyclosome (APC/C) in complex with its activator CDH1 (APC/C-Cdh1). Necessary for ensuring proper chromosome segregation and binding to BUB3 is essential for this function. Can regulate chromosome segregation in a kinetochore-independent manner. Can phosphorylate BUB3. The BUB1-BUB3 complex plays a role in the inhibition of APC/C when spindle-assembly checkpoint is activated and inhibits the ubiquitin ligase activity of APC/C by phosphorylating its activator CDC20. This complex can also phosphorylate MAD1L1. Kinase activity is essential for inhibition of APC/CCDC20 and for chromosome alignment but does not play a major role in the spindle-assembly checkpoint activity. Mediates cell death in response to chromosome missegregation and acts to suppress spontaneous tumorigenesis
Domains: Pkinase (PF00069), Mad3_BUB1_I (PF08311)

Associated metabolites:
Adenosine triphosphate; ADP

Gene Ontology:
Function: protein serine/threonine kinase activity; protein kinase activity; atp binding; adenyl ribonucleotide binding; purine nucleoside binding; binding; catalytic activity; transferase activity; adenyl nucleotide binding; nucleoside binding; kinase activity; transferase activity, transferring phosphorus-containing groups
Process: protein amino acid phosphorylation; metabolic process; cellular metabolic process; phosphorylation; phosphorus metabolic process; phosphate metabolic process

References:
PMID 15489334, PMID 18669648, PMID 19690332, PMID 18691976, PMID 19369195, PMID 17525332, PMID 19007248, PMID 17344846, PMID 9521327, PMID 9790499, PMID 9660858, PMID 10198256, PMID 10366450, PMID 9441741, PMID 15020684, PMID 15525512, PMID 15723797, PMID 16760428, PMID 17981135, PMID 17158872, PMID 18922873, PMID 19487456, PMID 12655561